Tyrosine degradation pathway (EAWAG Biocatalysis/Biodegradation Database)

This pathway was started by Michelle Wagner, University of Minnesota, and completed by Colin L. Sweeney, University of Minnesota - Morris and Zhifu Sun, University of Minnesota.
Tyrosine is one of the 20 common amino acids found in all biological systems. It is catabolized as part of normal intermediary metabolism and in the breakdown of external proteins by soil microorganisms. Although it is not a xenobiotic compound, some of the intermediates of this pathway are also found in pathways for the catabolism of industrial and natural product aromatic ring compounds. One or more of these pathways are often found in Gram-positive and Gram-negative soil bacteria. In addition, Pseudomonas sp. strain CBS3 is able to convert 4-chlorophenylacetate to 3,4-dihydroxyphenylacetate. The latter merges into the pathway.
Organisms known to start this pathway: Arthrobacter sp.; Pseudomonas sp. CBS3; Pseudomonas sp. PJ 874.

Reactions in order from the starting compound:
1. L-Tyrosine + alpha-ketoglutarate + pyridoxal-5-phosphate => 4-Hydroxyphenylpyruvate + glutamate + pyridoxaminephosphate + H+; catalysed by aromatic aminotransferase (EC 2.6.1.5); rule bt0063: primary Amine to Aldehyde or Ketone; reference: Kanda M, Hori K, Kurotsu T, Miura S, Saito Y. J Biochem (1987) 101(4): 871-8.
2. 4-Chlorophenylacetate + NADH + H+ + O2 => 3,4-Dihydroxyphenylacetate + NAD+ + HCl; catalysed by 4-chlorophenylacetate 3,4-dioxygenase (EC 1.14.12.9); rule bt0366: 4-Halophenylacetate derivative to 3,4-Dihydroxyphenylacetate derivative; reference: Schweizer D, Markus A, Seez M, Ruf HH, Lingens F. J Biol Chem (1987) 262(19): 9340-6.
3. 4-Hydroxyphenylpyruvate + O2 => Homogentisate + CO2; catalysed by 4-hydroxyphenylpyruvate dioxygenase (EC 1.13.11.27); rule bt0082: 2-Ketocarboxylate to Carboxylate + CO2; rule bt0234: 2,5-unsubstituted 4-Hydroxyphenylacetate derivative to 2,5-Dihydroxyphenylacetate derivative; reference: Ruetschi U, Odelhog B, Lindstedt S, Barros-Soderling J, Persson B, Jornvall H. Eur J Biochem (1992) 205(2): 459-66.
4. 4-Hydroxyphenylpyruvate + 1/2O2 => 4-Hydroxyphenylacetate + CO2; catalysed by 4-hydroxyphenylpyruvate oxidase (EC 1.2.3.13); rule bt0082: 2-Ketocarboxylate to Carboxylate + CO2; reference: Blakley ER. Can J Microbiol (1977) 23(9): 1128-39.
5. 3,4-Dihydroxyphenylacetate + O2 => trans,cis-5-Carboxymethyl-2-hydroxymuconate semialdehyde; catalysed by 3,4-dihydroxyphenylacetate 2,3-dioxygenase (EC 1.13.11.15); rule bt0008: vic-Dihydroxybenzenoid to extradiol ring cleavage; reference: Roper DI, Fawcett T, Cooper RA. Mol Gen Genet (1993) 237(1-2): 241-50.
6. Homogentisate + O2 => 4-Maleylacetoacetate + H+; catalysed by homogentisate 1,2-dioxygenase (EC 1.13.11.5); rule bt0174: 1,4-Dihydroxy-2-substituted to intrasubstituent ring cleavage; reference: Fernandez-Canon JM, Penalva MA. J Biol Chem (1995) 270(36): 21199-205.
7. 4-Hydroxyphenylacetate + NADH + O2 => Homogentisate + NAD+ + OH-; catalysed by 4-hydroxyphenylacetate 1-hydroxylase (EC 1.14.13.18); rule bt0234: 2,5-unsubstituted 4-Hydroxyphenylacetate derivative to 2,5-Dihydroxyphenylacetate derivative; reference: Hareland WA, Crawford RL, Chapman PJ, Dagley S. J Bacteriol (1975) 121(1): 272-85.
8. 4-Hydroxyphenylacetate + FADH2 + O2 => 3,4-Dihydroxyphenylacetate + FAD+ + H2O; catalysed by 4-hydroxyphenylacetate 3-hydroxylase (EC 1.14.14.9); rule bt0014: 1-Hydroxy-2-unsubstituted aromatic to 1,2-Dihydroxyaromatic; reference: Arunachalam U, Massey V, Miller SM. J Biol Chem (1994) 269(1): 150-5.
9. trans,cis-5-Carboxymethyl-2-hydroxymuconate semialdehyde + H2O + NAD+ => trans,cis-5-Carboxymethyl-2-hydroxymuconate + NADH + 2H+; catalysed by 5-carboxymethyl-2-hydroxymuconate semialdehyde dehydrogenase (EC 1.2.1.60); rule bt0003: Aldehyde to Carboxylate; reference: Blakley ER. Can J Microbiol (1977) 23(9): 1128-39.
10. 4-Maleylacetoacetate => Fumarylacetoacetate; catalysed by maleylacetoacetate isomerase (EC 5.2.1.2); rule bt0290: 4-Maleylacetoacetate derivative to Fumarylacetoacetate derivative; reference: Hagedorn SR, Chapman PJ. J Bacteriol (1985) 163(2): 803-5.
11. trans,cis-5-Carboxymethyl-2-hydroxymuconate => cis-5-Carboxymethyl-2-oxohex-3-ene-1,6-dioate; catalysed by 5-carboxymethyl-2-hydroxymuconate isomerase (EC 5.3.3.10); rule bt0231: 2-Hydroxy-2,4-diene derivative to 2-Oxo-3-ene derivative; reference: Garrido-Peritierra A, Cooper RA. Eur J Biochem (1981) 117(3): 581-4.
12. Fumarylacetoacetate + H2O => Acetoacetate + Fumarate + H+; catalysed by fumarylacetoacetase (EC 3.7.1.2); rule bt0088: 4,6-Dioxo-2-ene carboxylate to Oxo hydrolytic cleavage; reference: Crawford RL. Can J Microbiol (1976) 22(2): 276-80.
13. cis-5-Carboxymethyl-2-oxohex-3-ene-1,6-dioate + H+ => cis-2-Oxohept-3-ene-1,7-dioate + CO2; catalysed by 5-oxopent-3-ene-1,2,5-tricarboxylate decarboxylase (EC 4.1.1.68); via [2-Hydroxyhepta-trans,trans-2,4-diene-1,7-dioate]; rule bt0051: 2- or 3- substituted Carboxylate to RH + CO2; reference: Roper DI, Cooper RA. Eur J Biochem (1993) 217(2): 575-80.
14. cis-2-Oxohept-3-ene-1,7-dioate + H2O => 2,4-Dihydroxy-hept-trans-2-ene-1,7-dioate; catalysed by 2-oxo-hept-3-ene-1,7-dioate hydratase (EC 4.2.1.-); rule bt0021: 1-Oxo 2- or 3-ene derivative to 1-Oxo-3-hydroxy derivative; reference: Roper DI, Stringfellow JM, Cooper RA. Gene (1995) 156(1): 47-51.
15. 2,4-Dihydroxy-hept-trans-2-ene-1,7-dioate => Succinic semialdehyde + Pyruvate; catalysed by 2,4-dihydroxyhept-2-ene-1,7-dioic acid aldolase (EC 4.1.3.-); rule bt0043: 2-Oxo-4-hydroxycarboxylate to Aldehyde + Pyruvate; reference: Stringfellow JM, Turpin B, Cooper RA. Gene (1995) 166(1): 73-6.
16. Succinic semialdehyde + NADP+ + OH- => Succinate + NADPH + H+; catalysed by succinic semialdehyde dehydrogenase (EC 1.2.1.16); rule bt0003: Aldehyde to Carboxylate; reference: Sparnins VL, Chapman PJ. J Bacteriol (1976) 127(1): 362-6.
Shares reactions with the pathways: Nicotine; Phenylacetate; Styrene.

Text map:
                                               L-Tyrosine
                                                    |
                                                    |
      from the                                      | L-tyrosine aminotransferase
     DDT Pathway                                    |
         |                                          |
         |                                          |
         |                                          v
         |                               4-Hydroxyphenylpyruvate
         |                 Arthrobacter sp.  /               \   Pseudomonas sp.
         |                                  /                 \  strain P.J. 874
         |                                 /                   \
         |        4-hydroxyphenylpyruvate /                     \ 4-hydroxyphenylpyruvate
         |                       oxidase /                       \ dioxygenase
         V                              /                         \
4-Chlorophenylacetate                  /   4-hydroxyphenylacetate  \
   Pseudomonas sp.                    /        1-hydroxylase        \
    strain CBS3      4-Hydroxyphenylacetate ---------------------> Homogentisate
         |                        |                                   |
         |                        |                                   |
         | 4-chlorophenyl-        | 4-hydroxyphenylacetate            | homogentisate
         | acetate                | 3-hydroxylase                     | 1,2-dioxygenase
         | 3,4-dioxygenase        |                                   |
         |                        |                                   |
         |                        v                                   v
         +----------> 3,4-Dihydroxyphenylacetate             4-Maleylacetoacetate
                            ^     |                                   |
         from the           |     |                                   |
     3-Nitrotyramine -------+     | 3,4-dihydroxyphenyl-              | maleylacetoacetate
         Pathway                  | acetate                           | isomerase
                                  | 2,3-dioxygenase                   |
                                  |                                   |
                                  v                                   v
                      trans,cis-5-Carboxymethyl-             Fumarylacetoacetate
                           2-hydroxymuconate                          |
                             semialdehyde                             |
                                  |                                   |
                                  | trans,cis-                        |
                                  | 5-carboxymethyl-                  | fumarylacetoacetase
                                  | 2-hydroxymuconic                  |
                                  | semialdehyde                      |
                                  | dehydrogenase                     |
                                  |                                   |
                                  v                                   v
                      trans,cis-5-Carboxymethyl-           Fumarate   +    Acetoacetate
                          2-hydroxymuconate                    |               |
                                  |                            |               |
                                  | 5-carboxymethyl-           |               |
                                  | 2-hydroxymuconate          |               |
                                  | isomerase                  |               |
                                  |                            |               |
                                  v                            v               v
                      cis-5-Carboxymethyl-2-oxohex-       Intermediary    Intermediary
                           3-ene-1,6-dioate                Metabolism      Metabolism
                                  |                          (KEGG)          (KEGG)
                                  |
                                  | homoprotocatechuate
                                  | isomerase / decarboxylase
                                  |
                                  |
                                  v
                         cis-2-Oxohept-3-ene-
                             1,7-dioate
                                  |
                                  | cis-2-oxohept-3-ene-
                                  | 1,7-dioate hydratase
                                  |
                                  |
            From the              v
           Pyridoxine      2,4-Dihydroxy-hept-
            Pathway      trans-2-ene-1,7-dioate
               |                  |
               |                  | 2,4-dihydroxy-hept-
               |                  | trans-2-ene-1,7-dioate aldolase
               |                  |
               |                  |
               v                  |
         Succinic semialdehyde <  +  > Pyruvate
                    |                     |
                    | succinic            |
                    | semialdehyde        |
                    | dehydrogenase       |
                    |                     |
                    v                     v
                Succinate            Intermediary
                    |                 Metabolism
                    |                   (KEGG)
                    |
                    |
                    |
                    v
               Intermediary
                Metabolism
                  (KEGG)